Organism: multiple species (generic pathway)

Steps (the source gives no order; links and order are inferred where one step's product is used by another):

Reaction 1: State transition
Inputs: ATP + aspartate
Outputs: ADP + aspartyl-4-phosphate
Catalyst: Aspartate kinase
Where:
  Aspartate kinase: family of Aquifex aeolicus VF5 lysC; Arabidopsis thaliana AT5G21060, AKHSDH1, AK1, AK2; Bacillus subtilis subsp. subtilis str. 168 yclM, lysC, dapG; Bacteroides thetaiotaomicron VPI-5482 BT_1901, BT_1375, BT_2403; Chlamydia trachomatis D/UW-3/CX lysC; Deinococcus radiodurans R1 = ATCC 13939 = DSM 20539 DR_1365; Escherichia coli K-12 lysC; Gloeobacter violaceus PCC 7421 gll1774; Leptospira interrogans serovar Lai str. 56601 lysC; Methanosarcina acetivorans C2A MA_0131; Neurospora crassa OR74A NCU03935, NCU04118; Oryza sativa Japonica Group Os09g0294000; Rhodopirellula baltica SH 1 ask; Saccharomyces cerevisiae S288C HOM3, HOM6; Schizosaccharomyces pombe 972h- hom3, hom6; Streptomyces coelicolor A3(2) ask; Thermotoga maritima MSB8 TM_0547, TM_1518
Next: step 2

Reaction 2: State transition
Inputs: aspartyl-4-phosphate + NADPH
Outputs: NADP + aspartate-semialdehyde + PO4
Catalyst: Aspartate semialdehyde dehydrogenase
Where:
  Aspartate semialdehyde dehydrogenase: family of Aquifex aeolicus VF5 asd; Arabidopsis thaliana At1g01630, At1g14820; Bacillus subtilis subsp. subtilis str. 168 asd; Bacteroides thetaiotaomicron VPI-5482 asd; Deinococcus radiodurans R1 = ATCC 13939 = DSM 20539 asd; Escherichia coli K-12 usg; Gloeobacter violaceus PCC 7421 glr1017; Methanosarcina acetivorans C2A asd; Oryza sativa Japonica Group Os01g0926800; Rhodopirellula baltica SH 1 asd; Streptomyces coelicolor A3(2) asd; Thermotoga maritima MSB8 TM_1523
Next: step 3

Reaction 3: State transition
Inputs: aspartate-semialdehyde + NADPH
Outputs: NADP + homoserine
Catalyst: Homoserine dehydrogenase
Where:
  Homoserine dehydrogenase: family of Aquifex aeolicus VF5 thrA; Bacillus subtilis subsp. subtilis str. 168 hom; Deinococcus radiodurans R1 = ATCC 13939 = DSM 20539 DR_1278; Gloeobacter violaceus PCC 7421 thrA; Leptospira interrogans serovar Lai str. 56601 thrA; Methanosarcina acetivorans C2A MA_2572; Rhodopirellula baltica SH 1 hom; Streptomyces coelicolor A3(2) SCO0420, thrA
Next: step 4

Reaction 4: State transition
Inputs: ATP + homoserine
Outputs: ADP + O-phospho-homoserine
Catalyst: Homoserine kinase
Where:
  Homoserine kinase: family of Aquifex aeolicus VF5 thrB; Arabidopsis thaliana HSK; Bacillus subtilis subsp. subtilis str. 168 thrB; Deinococcus radiodurans R1 = ATCC 13939 = DSM 20539 thrB; Escherichia coli K-12 thrB; Gloeobacter violaceus PCC 7421 thrB; Leptospira interrogans serovar Lai str. 56601 thrB; Neurospora crassa OR74A thr-4; Saccharomyces cerevisiae S288C THR1; Schizosaccharomyces pombe 972h- thr1; Streptomyces coelicolor A3(2) thrB; Thermotoga maritima MSB8 thrB
Next: step 5

Reaction 5: State transition
Inputs: O-phospho-homoserine + H2O
Outputs: PO4 + threonine
Catalyst: Threonine synthase
Where:
  Threonine synthase: family of Homo sapiens THNSL1; Aquifex aeolicus VF5 thrC2, thrC1; Arabidopsis thaliana TS1, TS2; Bacillus subtilis subsp. subtilis str. 168 thrC; Bos taurus THNSL1; Bradyrhizobium diazoefficiens USDA 110 thrC; Canis lupus familiaris THNSL1; Cryptococcus deneoformans JEC21 CNB01150; Deinococcus radiodurans R1 = ATCC 13939 = DSM 20539 DR_A0360; Eremothecium gossypii ATCC 10895 THR4; Escherichia coli K-12 thrC; Halobacterium salinarum NRC-1 thrC2, thrC1; Leishmania major LMJF_14_0350; Macaca mulatta THNSL1; Methanocaldococcus jannaschii DSM 2661 thrC; Methanosarcina acetivorans C2A thrC; Mus musculus Thnsl2, Thnsl1; Mycobacterium tuberculosis H37Rv thrC; Neurospora crassa OR74A NCU03425; Pan troglodytes THNSL1; Pseudomonas aeruginosa PAO1 thrC; Pyrobaculum aerophilum str. IM2 PAE2878; Rattus norvegicus Thnsl2, Thnsl1; Saccharolobus solfataricus P2 thrC-1, thrC-2; Saccharomyces cerevisiae S288C THR4; Schizosaccharomyces pombe 972h- thrc; Streptomyces coelicolor A3(2) thrC, SCO4293; Synechocystis sp. PCC 6803 substr. Kazusa thrC; Thermotoga maritima MSB8 TM_0546

Genes (1): THNSL1

Name of the pathway: Threonine biosynthesis
PANTHER Pathway P02781

The biosynthesis of the amino acid threonine critical for protein biosynthesis.
Website=www.biocyc.org/Ecoli/Pathways/
Reference: Biochemistry (text) Voet and Voet